Vicious Cycle of DED and the Multi-Targeted Therapeutic Role of Exosomes
The Therapeutic Potential of Exosomes in Ocular Surface Diseases. Lanxin Hu, et al. Biomolecules. 2026 Apr;16(4). PMC13113474, F2

The Vicious Cycle of DED and the Multi-Targeted Therapeutic Role of Exosomes. This schematic illustrates the self-perpetuating pathophysiological cycle of DED. The cycle is initiated by etiological factors such as tear film instability and hyperosmolarity, which cause ocular surface stress and damage. This stress triggers the release of ROS and inflammatory mediators, leading to the activation of key pro-inflammatory signaling pathways, including the NLRP3/IL-1β axis and MAPK/NF-κB. This inflammatory milieu promotes the maturation of APCs like DCs, macrophages are polarized to the M1 phenotype, driving T-cell polarization towards pro-inflammatory Th1 and Th17 lineages, further amplifying inflammation and tissue injury. These events lead to corneal/conjunctival epithelial damage, goblet cell loss, and neurosensory abnormalities, which in turn exacerbate the initial tear film instability, thus closing the vicious cycle. Exosomes intervene at multiple critical points to break this cycle through mechanisms including antioxidant effects (e.g., MSC-Exo@Ce, MSC-Exo@AA scavenging ROS), inflammasome suppression (inhibiting NLRP3 activation and IL-1β/IL-18 secretion), signaling pathway inhibition (suppressing NF-κB/MAPK via miRNAs such as miR-21-5p and miR-125b), immune cell modulation (reducing DC maturation, inhibiting Th17 responses, and promoting M1-to-M2 macrophage polarization via miR-204), tissue repair and protection (enhancing epithelial repair, goblet cell function, and Muc5ac expression, and delivering regenerative miRNAs like miR-146a and miR-233-3p), and systemic modulation (probiotic-derived exosomes regulating inflammation via the gut–eye axis). DED, dry eye disease. ROS, reactive oxygen species. APCs, antigen-presenting cells. DCs, dendritic cells
